# FBXL5
Organism: Homo sapiens

Complexes listed under this subunit:
FBXL5 x2 [PDB; PDB:3u9m, PDB:3u9j, PDB:3v5x, PDB:3v5y, PDB:3v5z]